Wnt signaling pathways
G-protein Coupled Receptor Signaling in Pluripotent Stem Cell-derived Cardiovascular Cells: Implications for Disease Modeling. Nazanin F. Dolatshad, et al. Front Cell Dev Biol. 2015;3:76. PMC4673467, F2

Wnt signaling pathways. When Frizzled receptor (FZD) is bound to its agonist Wnt it can activate one of the three pathways: (A) the canonical pathway in which the activation of disheveled (DVL) leads to the disassembly of the destruction complex; axin, adenomatosis polysis coli (APC), glycogen synthase kinase 3β (GSK3β) from β-catenin. This in turn increases the cytosolic level of β-catenin which is then translocated to the nucleus and binds to transcription factor T-cell factor/lymphoid enhancer factor (TCF/LEF) activating the transcription of target genes. β-catenin is phosphorylated by GSK3β and degraded when there is no Wnt activation of FZD. Non canonical pathways include (B) Wnt-Calcium pathway in which DVL activates protein kinase C (PKC) leading to the release of intracellular calcium thereby activating a calcium/calmodulin-dependent protein kinase II (CaMKII) and (C) Wnt-planar cell polarity pathway in which the activation of DVL signals to Rho GTPases (Rho or Rac or both). While Ras activation is signaled through the c-Jun amino (N)-terminal kinase (JNK), the activation of Rho-GTPases induces changes in the cytoskeleton. To date it has been found that Wnt signaling can not only lead to a direct activation of DVL independent of the heterotrimeric G proteins as seen in (A) but may also lead to a G protein-DVL dependent activation whereby DVL can bind to or become activated subsequently by the G proteins in the cell.

Possible Homo sapiens genes, matched automatically to the figure's text: APC, CTNNB1, RHO
